Spermidine biosynthesis in Caldicellulosiruptor bescii (strain ATCC BAA-1888 / DSM 6725 / KCTC 15123 / Z-1320) (Anaerocellum thermophilum)

Class: Amine and polyamine biosynthesis

Sub-pathway: spermidine from putrescine
Step 1 of 1: Polyamine aminopropyltransferase, gene speE (Athe_1314), UniProt B9MRW0, EC 2.5.1.16
  S-adenosyl 3-(methylsulfanyl)propylamine + putrescine = S-methyl-5'-thioadenosine + spermidine + H(+) [RHEA:12721]
  Location: Cytoplasm
  Function: Catalyzes the irreversible transfer of a propylamine group from the amino donor S-adenosylmethioninamine (decarboxy-AdoMet) to putrescine (1,4-diaminobutane) to yield spermidine.
  Evidence for the pathway: by sequence model
